Glycerophospholipid metabolism in Brucella abortus biovar 1 (strain 9-941)

Class: Membrane lipid metabolism

Member: Glycerol-3-phosphate dehydrogenase [NAD(P)+], gene gpsA (BruAb1_1866), UniProt Q57B06, EC 1.1.1.94
  dihydroxyacetone phosphate + NADH + H(+) => sn-glycerol 3-phosphate + NAD(+) [RHEA:11092]
  dihydroxyacetone phosphate + NADPH + H(+) => sn-glycerol 3-phosphate + NADP(+) [RHEA:11096]
  Location: Cytoplasm
  Evidence for the pathway: by sequence model
